Target: PTOV1
Organism: Homo sapiens
Identifier: Q86YD1
Protein name: Prostate tumor-overexpressed gene 1 protein

Regulation collected from pathway and interaction resources:
- HUWE1 (E3 ubiquitin-protein ligase HUWE1) inhibits PTOV1 [SIGNOR; PMID 34654719]
- SGK3 (Serine/threonine-protein kinase Sgk3) inhibits PTOV1 [SIGNOR; PMID 34654719]
- FOXP3 (Forkhead box protein P3) regulates transcription of PTOV1 [HTRIdb; PMID 20554955]
- Phosphorylation at Ser36 by SGK3 [SIGNOR; PMID 34654719]; SGK2 [PhosphoSite]
- Phosphorylation at Ser53 by SGK2 [PhosphoSite]
- Binding partners, no direction known: BECN1 [SPIKE; PMID 20562859]; DMTN [HPRD, SPIKE; PMID 16169070]; PIN1 [HPRD, SPIKE; PMID 16169070, 16713569]; SPTAN1 [HPRD, SPIKE; PMID 16169070]; TMCC2 [HPRD, SPIKE; PMID 16169070]

Intercellular roles and location: intracellular, plasma membrane